Ribosome biogenesis pathway showing genes which are significantly changing upon sodium azide treatment of wild type cells
Elucidation of the RNA-granule inducing sodium azide stress response through transcriptome analysis. Mani Garg, et al. Genomics. ;112(5):2978-2989. PMC7116212, F6

Ribosome biogenesis pathway showing genes which are significantly changing upon sodium azide treatment of wild type cells. The scale is set as log2fold change where downregulated genes are shaded green. (For interpretation of the references to colour in this figure legend, the reader is referred to the web version of this article.)

Automatic matches of the figure's words to Homo sapiens gene names (unchecked): POLI, TCOF1, NOP56, NOP58, SNU13, NHP2, DKC1, GAR1, NOP10, UTP15, UTP4, EMG1, UTP18, BMS1, PWP2, UTP6, IMP3, IMP4, RMRP, NOB1, RAN, NMD3, LSG1, DRG1
